Organism: Homo sapiens
Modification: phosphorylation

Substrates and sites (the sources may list a subunit or partner of the modifying enzyme):
- [this protein]: Thr1108 [PhosphoSite]
- MSN: Thr558 [SIGNOR; PMID 10947843]
- SIAH2: Ser6 [PhosphoSite, REACH; PMID 33536006]; Thr279 [PhosphoSite, REACH; PMID 33536006]

Enzyme: CDC42BPB
Protein name: Serine/threonine-protein kinase MRCK beta